Organism: Ralstonia pickettii (strain 12J)

Sub-pathway: L-homocysteine from S-adenosyl-L-homocysteine
Step 1 of 1: Adenosylhomocysteinase, gene ahcY (Rpic_3656), UniProt B2U774, EC 3.13.2.1
  S-adenosyl-L-homocysteine + H2O = L-homocysteine + adenosine [RHEA:21708]
  Cofactors: NAD(+)
  Location: Cytoplasm
  Function: May play a key role in the regulation of the intracellular concentration of adenosylhomocysteine.
  Evidence for the pathway: by sequence model

Pathway: L-homocysteine biosynthesis (amino-acid biosynthesis) in Ralstonia pickettii (strain 12J).
